Organism: Azotobacter vinelandii (strain DJ / ATCC BAA-1303)

Sub-pathway: pyridoxal 5'-phosphate from pyridoxamine 5'-phosphate
Step 1 of 1: Pyridoxine/pyridoxamine 5'-phosphate oxidase, gene pdxH (Avin_19500), UniProt C1DEH4, EC 1.4.3.5
  pyridoxamine 5'-phosphate + O2 + H2O = pyridoxal 5'-phosphate + H2O2 + NH4(+) [RHEA:15817]
  pyridoxine 5'-phosphate + O2 = pyridoxal 5'-phosphate + H2O2 [RHEA:15149]
  Cofactors: FMN
  Function: Catalyzes the oxidation of either pyridoxine 5'-phosphate (PNP) or pyridoxamine 5'-phosphate (PMP) into pyridoxal 5'-phosphate (PLP).
  Evidence for the pathway: by sequence model

Sub-pathway: pyridoxal 5'-phosphate from pyridoxine 5'-phosphate
Step 1 of 1: Pyridoxine/pyridoxamine 5'-phosphate oxidase, gene pdxH (Avin_19500), UniProt C1DEH4, EC 1.4.3.5
  pyridoxamine 5'-phosphate + O2 + H2O = pyridoxal 5'-phosphate + H2O2 + NH4(+) [RHEA:15817]
  pyridoxine 5'-phosphate + O2 = pyridoxal 5'-phosphate + H2O2 [RHEA:15149]
  Cofactors: FMN
  Evidence for the pathway: by sequence model

Pathway: pyridoxal 5'-phosphate salvage (cofactor metabolism) in Azotobacter vinelandii (strain DJ / ATCC BAA-1303).
